A pathway curated in 2 organisms.

Sub-pathway: capsorubin from violaxanthin
Step 1 of 1:
- Capsanthin/capsorubin synthase, chromoplastic (EC 5.3.99.8), 2 proteins: all-trans-violaxanthin = all-trans-capsorubin; all-trans-antheraxanthin = all-trans-capsanthin; all-trans-violaxanthin = (5R,6S)-5,6-epoxi-capsanthin; (5R,6S)-5,6-epoxi-capsanthin = all-trans-capsorubin

Pathway: capsorubin biosynthesis (carotenoid biosynthesis).
